Conduction disorder of the heart
Organism: Homo sapiens
Source: DisGeNet, disease

Members (78):
1. ABCC9, ACTC1, ACTN2, AKAP10, ANKRD1, BAG3, CAVIN4, CRYAB, CSRP3, CTF1, DES, DMD, DMPK, DNAJC19, DOLK, DSC2, DSG2, DSP, EMD, EPG5, EYA4, FHL1, FHL2, FKTN, FLNC, GATAD1, GLA, HAMP, HFE, IDH2, ILK, JUP, LAMA4, LAMP2, LDB3, LMNA, MPO, MYBPC3, MYH6, MYH7, MYL2, MYL3, MYPN, NEBL, NEXN, NKX2-5, PDLIM3, PKP2, PLN, PRDM16
2. PRKAG2, PSEN1, PSEN2, RAB3GAP2, RBM20, RYR2, SCN1B, SCN5A, SDHA, SGCD, SLC40A1, SYNE1, SYNE2, TAFAZZIN, TCAP, TFR2, TMEM43, TMPO, TNNC1, TNNI3, TNNT2, TPM1, TTN, TTR, TXNRD2, VCL, WWTR1, XK